MNXR147931: reaction in the MetaNetX namespace

Reaction: D-glutamine (MNXM1819) = N(5)-D-glutamino group (MNXM738966)
Not balanced or not checked.
Compounds:
- D-glutamine (MNXM1819; chebi:58000), C5H10N2O3, charge 0, SMILES NC(=O)CC[C@@H]([NH3+])C(=O)[O-]
- N(5)-D-glutamino group (MNXM738966; chebi:32676), C5H9N2O3*, charge 0, SMILES [*]NC(=O)CC[C@@H](N)C(=O)O

The same reaction in each source database:
- KEGG R02959: D-Glutamine <=> D-Glutamyl-peptide
